Curated chemical-gene interactions, Comparative Toxicogenomics Database
Organism: Rattus norvegicus

Interactions in context:
- the compound inhibits the reaction [Indican results in increased phosphorylation of MAPK1 protein] (PMID 38670245)
- UGT2B15 protein results in increased metabolism of the compound (PMID 7574722)

Effects on cell and tissue processes:
- the compound inhibits the reaction [Indican results in increased positive regulation of reactive oxygen species biosynthetic process], in Myocytes, Cardiac, Cells, Cultured (PMID 38670245)

Compound: alizarin (MeSH C010078)
